Distinct Genomic Aberrations between Low-Grade and High-Grade Gliomas of Chinese Patients
Distinct Genomic Aberrations between Low-Grade and High-Grade Gliomas of Chinese Patients. Yunbo Li, et al. PLoS One. 2013;8(2):e57168. PMC3579804, F1

The abbreviations for KEGG pathways used in this analysis are listed as follows. AAM: Arachidonic acid metabolism; LAM: Linoleic acid metabolism; ALAM: alpha-Linolenic acid metabolism; ELM: Ether lipid metabolism; GPM: Glycerophospholipid metabolism; PD: Prion diseases; GNRH: GnRH signaling pathway; LTD: Long-term depression; VSMC: Vascular smooth muscle contraction; VEGF: VEGF signaling pathway; FCER: Fc epsilon RI signaling pathway; FAM: Fatty acid metabolism; MP: Metabolic pathways; NLI: Neuroactive ligand-receptor interaction; CSP: Calcium signaling pathway; ME: Melanogenesis; FMM: Fructose and mannose metabolism; LD: Lysine degradation; AEM: Androgen and estrogen metabolism; GM: Glycerolipid metabolism; GD: Glycosaminoglycan degradation; VCI: Vibrio cholerae infection; AD: Alzheimer's disease; PAD: Parkinson's disease; ALS: Amyotrophic lateral sclerosis; HUD: Huntington's disease; PI3K: PI3K-Akt signaling pathway; HIF-1: HIF-1 signaling pathway; MAPK: MAPK signaling pathway; CC: Cell cycle; P53: p53 signaling pathway; AP: Apoptosis; GL: Glioma; ERBB: ErbB signaling pathway; WNT: Wnt signaling pathway; and OP: Oxidative phosphorylation.
